Causal activity model. Organism: Homo sapiens.

1. receptor ligand activity, enabled by F2 [PMID 10761923]
   input: THBD [PMID 10761923]
   occurs in: extracellular region [PMID 20421939]
   part of: negative regulation of blood coagulation [PMID 10761923]
   directly positively regulates (+) step 2 (THBD signaling receptor activity) [PMID 10761923]

2. signaling receptor activity, enabled by THBD [PMID 10761923]
   input: PROC [PMID 26663133]
   occurs in: plasma membrane [PMID 17379830]
   part of: negative regulation of blood coagulation [PMID 10761923]
   provides input for step 3 (F2 serine-type endopeptidase activity) [PMID 10761923]

3. serine-type endopeptidase activity, enabled by F2 [PMID 12855810]
   input: PROC [PMID 1436107]
   occurs in: extracellular region [PMID 20421939]
   part of: negative regulation of blood coagulation [PMID 10761923]
   directly positively regulates (+) step 4 (PROC serine-type endopeptidase activity) [PMID 12855810]

4. serine-type endopeptidase activity, enabled by PROC [PMID 25748729]
   input: F8 [PMID 6791548]; F5 [PMID 6791548]
   occurs in: extracellular region [PMID 14718574]
   part of: negative regulation of blood coagulation [PMID 15005336]

Gene products: F2, F5, F8, PROC, THBD

Model: Thrombin-Thrombomodulin pair activating Protein C activation (Human)